Collagen
Type: protein family
Organism: Homo sapiens
Identifier: SIGNOR-PF103
Members: COL6A6, COL6A5, COL1A1, COL2A1, COL3A1, COL4A1, COL5A2, COL1A2, COL4A2, COL11A1, COL6A1, COL6A2, COL6A3, COL11A2, COL9A1, COL5A1, COL8A2, COL5A3, COL8A1, COL4A5, COL15A1, COL18A1, COL4A4, COL4A3, COL7A1, COL10A1, COL14A1, COL16A1, COL4A6, COL9A3, COL9A2, COL19A1, COL24A1, COL28A1, COL13A1, COL23A1, COL27A1, COL22A1, COL26A1, COL21A1, COL12A1, COL25A1, COL20A1, COL17A1

Curated causal relations that act on it:
- P4HB (Protein disulfide-isomerase) stabilizes Collagen (protein family) by binding.
  Evidence (PMID 9545296; Homo sapiens): We also show that PDI associates independently with the C-propeptide of monomeric procollagen chains prior to trimer formation, indicating a role for this protein in coordinating the assembly of heterotrimeric molecules. This demonstrates that PDI has multiple functions in the folding of the same protein, that is, as a catalyst for disulfide bond formation, as a subunit of P4-H during proline hydroxylation, and independently as a molecular chaperone during chain assembly.
- P4HA1 (Prolyl 4-hydroxylase subunit alpha-1) up-regulates the quantity of Collagen (protein family) by chemical modification.
  Evidence (PMID 40332386; Homo sapiens, pancreatic ductal adenocarcinoma cell): P4HA1 Mediates Hypoxia-Induced Invasion in Human Pancreatic Cancer Organoids.Collagen prolyl 4-hydroxylase subunit alpha-1 (P4HA1) is the most common isoform of the collagen prolyl 4-hydroxylases and contributes to collagen synthesis and deposition
- P4HA2 (Prolyl 4-hydroxylase subunit alpha-2) stabilizes Collagen (protein family) by hydroxylation.
  Evidence (PMID 9211872; Homo sapiens): Prolyl 4-hydroxylase (proline hydroxylase, EC 1.14.11.2) catalyzes the hydroxylation of proline in -Xaa-Pro-Gly- triplets in collagens and other proteins with collagen-like sequences. The enzyme plays a central role in the synthesis of all collagens, as the 4-hydroxyproline residues formed in the reaction are essential for the folding of the newly synthesized collagen polypeptide chains into triple helical molecules.